NIF3L1 (NIF3 NGG1 interacting factor 3-like 1 (S. pombe))
Signalling relations curated in SPIKE. Organism: Homo sapiens.

- Interacts with: DCTD (IP) [PMID 16189514, 16713569]; ENOX1 (Y2H) [PMID 16189514]; APIP (Y2H) [PMID 19060904]; PAICS (Y2H) [PMID 19060904]; RABAC1 (IP) [PMID 16189514, 16713569]; DMRTB1 (IP) [PMID 16189514, 16713569]; COIL (IP) [PMID 16713569]; YWHAQ (IP) [PMID 16713569]; PRTFDC1 (IP) [PMID 16189514, 16713569]; NUDT21 (Y2H) [PMID 17145710]; VIM (IP) [PMID 16189514, 16713569]; RPIA (IP) [PMID 16189514, 16713569]; KCTD17 (IP) [PMID 16189514, 16713569]; KPNA6 (IP) [PMID 16713569]; BEND7 (IP) [PMID 16189514, 16713569]; S100A1 (IP) [PMID 16189514, 16713569]; TSC22D4 (IP) [PMID 16189514, 16713569]; RP1 (Y2H) [PMID 16189514]; NIF3L1 (Y2H) [PMID 16189514]; NIF3L1 (Y2H) [PMID 16189514]; KRT15 (IP) [PMID 16189514, 16713569]; SNF8 (Y2H) [PMID 16189514, 17145710]; SAT1 (Y2H) [PMID 19060904]; DHPS (IP) [PMID 16189514, 16713569]; TRIM21 (IP) [PMID 16189514, 16713569]
- Interacts with: GNMT (IP) [PMID 16189514, 16713569]; MAGEA11 (IP) [PMID 16189514, 16713569]; TRIP13 (IP) [PMID 16189514, 16713569]; ZBED1 (IP) [PMID 16189514, 16713569]; TIFA (Y2H) [PMID 16189514]; MAPRE2 (IP) [PMID 16189514, 16713569]; NOL3 (IP) [PMID 16189514, 16713569]; CCDC85B (Y2H) [PMID 16189514]; KPNA5 (IP) [PMID 16713569]; COPS2 (IP) [PMID 16713569]; CUTC (IP) [PMID 16189514, 16713569]; PCBD1 (IP) [PMID 16189514, 16713569]; ARC (Y2H) [PMID 16189514]; DHDDS (Y2H) [PMID 16189514]; NME1 (Y2H) [PMID 19060904]; DCTPP1 (Y2H) [PMID 16189514]; TRAF2 (IP) [PMID 16189514, 16713569]